MNXR166521: caffeine dehydrogenase

Reaction: 1,3,7-trimethylurate + ubiquinol-0 = caffeine + ubiquinone-0 + H2O
Mass and charge balanced.
Compounds:
- 1,3,7-trimethylurate (MNXM1368925; chebi:691622), C8H10N4O3, charge 0, SMILES CN1C(=O)C2=C(NC(=O)N2C)N(C)C1=O
- ubiquinol-0 (MNXM7856; chebi:60899), C9H12O4, charge 0, SMILES COC1=C(O)C=C(C)C(O)=C1OC
- caffeine (MNXM680; chebi:27732), C8H10N4O2, charge 0, SMILES CN1C=NC2=C1C(=O)N(C)C(=O)N2C
- ubiquinone-0 (MNXM7858; chebi:27906), C9H10O4, charge 0, SMILES COC1=C(OC)C(=O)C(C)=CC1=O
- H2O (WATER; mnx:WATER), H2O, charge 0, SMILES [H]O[H]
EC numbers: 1.17.5.2 (caffeine dehydrogenase)

The same reaction in each source database:
- Rhea 27902: ubiquinone-0 + caffeine + H2O = ubiquinol-0 + 1,3,7-trimethylurate
